Efnb1 (MGI:MGI:102708)
Organism: Mus musculus
Type: Gene Ontology causal activity model

Annotated activities:
- Efnb1 has ephrin receptor binding; input Epha2 [physical interaction: PMID 14988728]
- Efnb1 has ephrin receptor binding; input Tiam1 [physical interaction: PMID 14988728]
- Efnb1 acts causally upstream of or within axon guidance [mutant phenotype: PMID 11731465]
- Efnb1 acts causally upstream of or within positive regulation of T cell proliferation [direct assay: PMID 15502157]
- Efnb1 acts causally upstream of or within embryonic pattern specification (occurs in limb) [mutant phenotype: PMID 15037550]
- Efnb1 acts causally upstream of or within T cell costimulation [direct assay: PMID 15599401]
- Efnb1 acts causally upstream of or within neural crest cell migration (occurs in head mesenchyme derived from neural crest) [mutant phenotype: PMID 15037550]
- Efnb1 has protein binding; input Zhx2 [physical interaction: PMID 19515908]
- Efnb1 has protein binding; input Efna2 [physical interaction: PMID 14988728]
Other statements:
- Efnb1 (located in cytoplasm) [direct assay: PMID 19515908]
- Efnb1 (located in membrane raft (part of brain)) [direct assay: PMID 10197531]
- Efnb1 (located in nucleus) [direct assay: PMID 19515908]